Pathway: lipoprotein biosynthesis (diacylglyceryl transfer)
Organism: Rhodospirillum rubrum (strain ATCC 11170 / ATH 1.1.1 / DSM 467 / LMG 4362 / NCIMB 8255 / S1)

Class: Protein modification

Member: Phosphatidylglycerol--prolipoprotein diacylglyceryl transferase, gene lgt (Rru_A0641), UniProt Q2RWQ0, EC 2.5.1.145
  L-cysteinyl-[prolipoprotein] + a 1,2-diacyl-sn-glycero-3-phospho-(1'-sn-glycerol) = an S-1,2-diacyl-sn-glyceryl-L-cysteinyl-[prolipoprotein] + sn-glycerol 1-phosphate + H(+) [RHEA:56712]
  Location: Cell inner membrane; Multi-pass membrane protein
  Evidence for the pathway: by sequence model
